(31R)-8-ethyl-12-methylbacteriochlorophyllide d (cpd35144) in ModelSEED biochemistry

formula C33H33MgN4O4, charge -1, mass 572.945; SMILES CCC1=C(C)C2=Cc3c([C@@H](C)O)c(C)c4[n]3[Mg]35<-[N]2=C1C=c1c(C)c2c([n]13)=C(CC2=O)C1=[N]->5C(=C4)[C@@H](C)[C@@H]1CCC(=O)[O-]

MetaCyc CPD-18849

Consumed in:
- H+ + Farnesyldiphosphate + (31R)-8-ethyl-12-methylbacteriochlorophyllide d <=> PPi + (31R)-8-ethyl-12-methylbacteriochlorophyll d (rxn45503)
- (31R)-8-ethyl-12-methylbacteriochlorophyllide d <=> H2O + 3V[E,M]-bacteriochlorophyllide d (rxn47233)
- S-Adenosyl-L-methionine + (31R)-8-ethyl-12-methylbacteriochlorophyllide d <=> S-Adenosyl-homocysteine + H+ + (31R)-8-ethyl-12-methylbacteriochlorophyllide c (rxn47469)